A KEGG ortholog group

Functional classification
- KEGG Orthology (KO) > Not Included in Pathway or Brite > Unclassified: metabolism > Enzymes with EC numbers

The ortholog described above: damage-control phosphatase, subfamily I
KEGG ortholog K09116
EC: 3.1.3.-

Genes in model organisms
- Synechocystis sp. PCC 6803: sll5030

Cross-references
- COG: COG1578

References
- Huang L et al. A family of metal-dependent phosphatases implicated in metabolite damage-control. Nat Chem Biol 12:621-7 (2016) doi:10.1038/nchembio.2108
